L-histidine biosynthesis in Xylella fastidiosa (strain 9a5c)

Class: Amino-acid biosynthesis

Sub-pathway: L-histidine from 5-phospho-alpha-D-ribose 1-diphosphate
Step 1 of 9: ATP phosphoribosyltransferase, gene hisG (XF_2220), UniProt Q9PBC4, EC 2.4.2.17
  1-(5-phospho-beta-D-ribosyl)-ATP + diphosphate = 5-phospho-alpha-D-ribose 1-diphosphate + ATP [RHEA:18473]
  Cofactors: Mg(2+)
  Regulation: Feedback inhibited by histidine.
  Location: Cytoplasm
  Evidence for the pathway: by sequence model
Step 2 of 9: Histidine biosynthesis bifunctional protein HisIE, gene hisI (XF_2213), UniProt Q9PBD1, EC 3.5.4.19, 3.6.1.31
  1-(5-phospho-beta-D-ribosyl)-ATP + H2O = 1-(5-phospho-beta-D-ribosyl)-5'-AMP + diphosphate + H(+) [RHEA:22828]
  1-(5-phospho-beta-D-ribosyl)-5'-AMP + H2O = 1-(5-phospho-beta-D-ribosyl)-5-[(5-phospho-beta-D-ribosylamino)methylideneamino]imidazole-4-carboxamide [RHEA:20049]
  Location: Cytoplasm
Step 3 of 9: Histidine biosynthesis bifunctional protein HisIE, gene hisI (XF_2213), UniProt Q9PBD1, EC 3.5.4.19, 3.6.1.31
  1-(5-phospho-beta-D-ribosyl)-ATP + H2O = 1-(5-phospho-beta-D-ribosyl)-5'-AMP + diphosphate + H(+) [RHEA:22828]
  1-(5-phospho-beta-D-ribosyl)-5'-AMP + H2O = 1-(5-phospho-beta-D-ribosyl)-5-[(5-phospho-beta-D-ribosylamino)methylideneamino]imidazole-4-carboxamide [RHEA:20049]
  Location: Cytoplasm
Step 4 of 9: 1-(5-phosphoribosyl)-5-[(5-phosphoribosylamino)methylideneamino] imidazole-4-carboxamide isomerase, gene hisA (XF_2215), UniProt Q9PBC9, EC 5.3.1.16
  1-(5-phospho-beta-D-ribosyl)-5-[(5-phospho-beta-D-ribosylamino)methylideneamino]imidazole-4-carboxamide = 5-[(5-phospho-1-deoxy-D-ribulos-1-ylimino)methylamino]-1-(5-phospho-beta-D-ribosyl)imidazole-4-carboxamide [RHEA:15469]
  Location: Cytoplasm
Step 5 of 9: Imidazole glycerol phosphate synthase subunit HisF, gene hisF (XF_2214), UniProt Q9PBD0, EC 4.3.2.10
  5-[(5-phospho-1-deoxy-D-ribulos-1-ylimino)methylamino]-1-(5-phospho-beta-D-ribosyl)imidazole-4-carboxamide + L-glutamine = D-erythro-1-(imidazol-4-yl)glycerol 3-phosphate + 5-amino-1-(5-phospho-beta-D-ribosyl)imidazole-4-carboxamide + L-glutamate + H(+) [RHEA:24793]
  Location: Cytoplasm
Step 5 of 9: Imidazole glycerol phosphate synthase subunit HisH, gene hisH (XF_2216), UniProt Q9PBC8, EC 4.3.2.10, 3.5.1.2
  5-[(5-phospho-1-deoxy-D-ribulos-1-ylimino)methylamino]-1-(5-phospho-beta-D-ribosyl)imidazole-4-carboxamide + L-glutamine = D-erythro-1-(imidazol-4-yl)glycerol 3-phosphate + 5-amino-1-(5-phospho-beta-D-ribosyl)imidazole-4-carboxamide + L-glutamate + H(+) [RHEA:24793]
  L-glutamine + H2O = L-glutamate + NH4(+) [RHEA:15889]
  Location: Cytoplasm
  Function: IGPS catalyzes the conversion of PRFAR and glutamine to IGP, AICAR and glutamate. The HisH subunit catalyzes the hydrolysis of glutamine to glutamate and ammonia as part of the synthesis of IGP and AICAR. The resulting ammonia molecule is channeled to the active site of HisF (By similarity).
Step 6 of 9: Histidine biosynthesis bifunctional protein HisB, gene hisB (XF_2217), UniProt Q9PBC7, EC 3.1.3.15, 4.2.1.19
  D-erythro-1-(imidazol-4-yl)glycerol 3-phosphate = 3-(imidazol-4-yl)-2-oxopropyl phosphate + H2O [RHEA:11040]
  L-histidinol phosphate + H2O = L-histidinol + phosphate [RHEA:14465]
  Cofactors: Mg(2+)
  Location: Cytoplasm
  Evidence for the pathway: by sequence model
Step 7 of 9: Histidinol-phosphate aminotransferase, gene hisC (XF_2218), UniProt Q9PBC6, EC 2.6.1.9
  L-histidinol phosphate + 2-oxoglutarate = 3-(imidazol-4-yl)-2-oxopropyl phosphate + L-glutamate [RHEA:23744]
  Cofactors: pyridoxal 5'-phosphate
  Evidence for the pathway: by sequence model
Step 8 of 9: Histidine biosynthesis bifunctional protein HisB, gene hisB (XF_2217), UniProt Q9PBC7, EC 3.1.3.15, 4.2.1.19
  D-erythro-1-(imidazol-4-yl)glycerol 3-phosphate = 3-(imidazol-4-yl)-2-oxopropyl phosphate + H2O [RHEA:11040]
  L-histidinol phosphate + H2O = L-histidinol + phosphate [RHEA:14465]
  Cofactors: Mg(2+)
  Location: Cytoplasm
  Evidence for the pathway: by sequence model
Step 9 of 9: Histidinol dehydrogenase, gene hisD (XF_2219), UniProt Q9PBC5, EC 1.1.1.23
  L-histidinol + 2 NAD(+) + H2O = L-histidine + 2 NADH + 3 H(+) [RHEA:20641]
  Cofactors: Zn(2+)
  Evidence for the pathway: by sequence model
